Target: STAT3 (part 2 of 2)
Organism: Homo sapiens
Identifier: P40763
Protein name: Signal transducer and activator of transcription 3

Regulation collected from pathway and interaction resources:
EPHB1 (Ephrin type-B receptor 1) activates STAT3 [SIGNOR; PMID 29079839]
FLT1 (Vascular endothelial growth factor receptor 1) acts on STAT3 [HPRD, InnateDB, PhosphoPoint; PMID 15703780]
GATA1 (Erythroid transcription factor) inhibits STAT3 [HPRD, Wang; PMID 15673499]
HIC1 (Hypermethylated in cancer 1 protein) inhibits STAT3 [SIGNOR; PMID 24067369]
IL10RA (Interleukin-10 receptor subunit alpha) activates STAT3 [REACH, Wang; PMID 32425930]
IL2 (Interleukin-2) activates STAT3 [Sparser, Wang; PMID 29677473]
IL21 (Interleukin-21) activates STAT3 [Sparser, Wang; PMID 19577286]
IL23A (Interleukin-23 subunit alpha) activates STAT3 [Sparser, Wang; PMID 29237778]
IL23R (Interleukin-23 receptor) activates STAT3 [HPRD, KEGG, Wang; PMID 12023369]
MET (Hepatocyte growth factor receptor) activates STAT3 [Cui2007, HPRD, PhosphoPoint, Wang; PMID 9440692]
MYC (Myc proto-oncogene protein) inhibits STAT3 [SPIKE; PMID 17093053]
PDGFRA (Platelet-derived growth factor receptor alpha) activates STAT3 [Cui2007, HPRD, PhosphoPoint, Wang; PMID 9484840]
PHYHIP (Phytanoyl-CoA hydroxylase-interacting protein) acts on STAT3 [Kinexus; PMID 12763138]
PIAS3+SMAD3 complex inhibits STAT3 [SIGNOR; PMID 26194464]
PIK3CA (Phosphatidylinositol 4,5-bisphosphate 3-kinase catalytic subunit alpha isoform) activates STAT3 [REACH, Wang; PMID 25247763]
PPP1CA (Serine/threonine-protein phosphatase PP1-alpha catalytic subunit) inhibits STAT3 [SIGNOR; PMID 19440292]
PRKCA (Protein kinase C alpha type) activates STAT3 [Adhesome, Wang; PMID 10446219]
PTGIR (Prostacyclin receptor) activates STAT3 [Sparser, Wang; PMID 22336225]
PTGS2 (Prostaglandin G/H synthase 2) activates STAT3 [BEL-Large-Corpus, Wang; PMID 16278387]
PTPN14 (Tyrosine-protein phosphatase non-receptor type 14) inhibits STAT3 [SIGNOR; PMID 35259601]
PTPN4 (Tyrosine-protein phosphatase non-receptor type 4) inhibits STAT3 [SIGNOR; PMID 31025789]
PTPRG (Receptor-type tyrosine-protein phosphatase gamma) activates STAT3 [SIGNOR; PMID 25624455]
PTPRK (Receptor-type tyrosine-protein phosphatase kappa) inhibits STAT3 [SIGNOR; PMID 25612622]
PTPRM (Receptor-type tyrosine-protein phosphatase mu) inhibits STAT3 [REACH, SIGNOR; PMID 31900385]
PTPRO (Receptor-type tyrosine-protein phosphatase O) inhibits STAT3 [SIGNOR; PMID 24708807]
PTPRR (Receptor-type tyrosine-protein phosphatase R) inhibits STAT3 [SIGNOR; PMID 17360477]
RET/PTC2 activates STAT3 [PhosphoSite, SIGNOR, iPTMnet; PMID 12637586]
STK3 (Serine/threonine-protein kinase 3) inhibits STAT3 [SIGNOR; PMID 35722967]
TNK2 (Activated CDC42 kinase 1) activates STAT3 [Cui2007, REACH, SIGNOR, Sparser, Wang; PMID 28739485]
TRAF6 (TNF receptor-associated factor 6) inhibits STAT3 [SIGNOR; PMID 23185365]
Signalling regulators without a cited paper, each inhibits STAT3: ADIPOQ, ETV6, HGS, NF2, PIAS1, PIAS2, PIAS4 [Wang]; CISH [KEGG, Wang]; GPSM3 [KEGG]
Signalling regulators without a cited paper, each activates STAT3: AURKB, CDK7, IL21R [KEGG]; CXCL12, EBI3, EPOR, GH1, IL12A, IL12B, IL12RB2, IL20RB, IL27, IL27RA, LRPPRC, MPL, NANOG, NTF3, NTF4, NTRK2, NTRK3, PDGFA, PDGFB, PDGFD, PRKCQ, PRKD1, PXN, RACGAP1, RASA1, THPO [Wang]; FLT3, IL12RB1, IL2RG, KIT [KEGG, Wang]; GAB2, HAT1, KAT7, NOP2 [Cui2007, Wang]; IL17A [Sparser, Wang]; JAK1+JAK2, JAK1+JAK2+TYK2, JAK1+JAK3, JAK1+TYK2, JAK2+TYK2 [KEGG-MEDICUS]
Signalling regulators without a cited paper, each acts on STAT3: AXL, FGFR1, GSK3A, MERTK [PhosphoSite]; CAMK2G [iPTMnet]; PRKCB, PRKCZ [PhosphoPoint]; RPS6KA3 [HPRD, PhosphoSite, iPTMnet, phosphoELM]
STAT3 (Signal transducer and activator of transcription 3) induces transcription of STAT3 [ENCODE-proximal, ExTRI, FANTOM4, IntAct, NTNU.Curated, ReMap, TFactS, DoRothEA confidence A; PMID 10660304, 10959419, 11104795, 11120780, 12640143, 14498832, 15284113, 15688401, 15705894, 16061651, 16293640, 16516862, 17510282, 17922140, 17997399, 18566225, 18576943, 18786563, 19074878, 19435463, 20826784, 21957129, 22069317, 22108192, 22120521, 22140473, 22586032, 22991431, 23416296, 23637829, 23941877, 24431073, 9497331, 9566874]
STAT1 (Signal transducer and activator of transcription 1-alpha/beta) induces transcription of STAT3 [ARACNe-GTEx, DoRothEA-A, ENCODE-proximal, PAZAR, ReMap, TRRUST, DoRothEA confidence A; PMID 17558387, 19122651, 22693070]
BCL6 (B-cell lymphoma 6 protein) represses transcription of STAT3 [ARACNe-GTEx, ExTRI, NTNU.Curated, TRRUST, DoRothEA confidence D; PMID 11120780, 17951530]
CEBPB (CCAAT/enhancer-binding protein beta) induces transcription of STAT3 [ExTRI, NTNU.Curated, ReMap, DoRothEA confidence D; PMID 23097472, 23361365]
HIF1A (Hypoxia-inducible factor 1-alpha) induces transcription of STAT3 [ARACNe-GTEx, ExTRI, KEGG, TRRUST, DoRothEA confidence D; PMID 20924113, 23991099]
TP53 (Cellular tumor antigen p53) represses transcription of STAT3 [ExTRI, RegNetwork, TRED, TRRUST, DoRothEA confidence A; PMID 11809683, 18769160]
BRCA1 (Breast cancer type 1 susceptibility protein) induces transcription of STAT3 [TRRUST; PMID 11163768]
CEBPA (CCAAT/enhancer-binding protein alpha) induces transcription of STAT3 [PAZAR, ReMap, TRRUST, DoRothEA confidence A; PMID 24429361]
CREB1 (Cyclic AMP-responsive element-binding protein 1) induces transcription of STAT3 [GEREDB, ReMap, RegNetwork, TRED, DoRothEA confidence B; PMID 11134186]
CTNNB1 (Catenin beta-1) induces transcription of STAT3 [Pavlidis2021, TFactS; PMID 18602747]
ETV6 (Transcription factor ETV6) represses transcription of STAT3 [ExTRI, NTNU.Curated; PMID 15229229]
FOSB+JUN complex induces transcription of STAT3 [ExTRI, NTNU.Curated; PMID 22586032]
FOSB+JUNB complex induces transcription of STAT3 [ExTRI, NTNU.Curated; PMID 22586032]
FOSB+JUND complex induces transcription of STAT3 [ExTRI, NTNU.Curated; PMID 22586032]
FOSL1+JUN complex induces transcription of STAT3 [ExTRI, NTNU.Curated; PMID 22586032]
FOSL1+JUNB complex induces transcription of STAT3 [ExTRI, NTNU.Curated; PMID 22586032]
FOSL1+JUND complex induces transcription of STAT3 [ExTRI, NTNU.Curated; PMID 22586032]
FOSL2+JUN complex induces transcription of STAT3 [ExTRI, NTNU.Curated; PMID 22586032]
FOSL2+JUNB complex induces transcription of STAT3 [ExTRI, NTNU.Curated; PMID 22586032]
FOSL2+JUND complex induces transcription of STAT3 [ExTRI, NTNU.Curated; PMID 22586032]
FOS+JUN complex induces transcription of STAT3 [ExTRI, NTNU.Curated; PMID 22586032]
FOS+JUNB complex induces transcription of STAT3 [ExTRI, NTNU.Curated; PMID 22586032]
FOS+JUND complex induces transcription of STAT3 [ExTRI, NTNU.Curated; PMID 22586032]
FOXP3 (Forkhead box protein P3) regulates transcription of STAT3 [HTRIdb; PMID 20554955]
HDAC1 (Histone deacetylase 1) represses transcription of STAT3 [TRRUST; PMID 18611949]
HIC1 (Hypermethylated in cancer 1 protein) induces transcription of STAT3 [TRRUST, DoRothEA confidence D; PMID 24067369]
HMGA1 (High mobility group protein HMG-I/HMG-Y) induces transcription of STAT3 [ExTRI, NTNU.Curated; PMID 19074878]
JUN complex induces transcription of STAT3 [ExTRI, NTNU.Curated; PMID 22586032]
JUN (Transcription factor Jun) induces transcription of STAT3 [NTNU.Curated, ReMap, DoRothEA confidence D; PMID 22586032]
JUNB complex induces transcription of STAT3 [ExTRI, NTNU.Curated; PMID 22586032]
JUNB+JUND complex induces transcription of STAT3 [ExTRI, NTNU.Curated; PMID 22586032]
JUND complex induces transcription of STAT3 [ExTRI, NTNU.Curated; PMID 22586032]
JUN+JUNB complex induces transcription of STAT3 [ExTRI, NTNU.Curated; PMID 22586032]
JUN+JUND complex induces transcription of STAT3 [ExTRI, NTNU.Curated; PMID 22586032]
KAT5 (Histone acetyltransferase KAT5) represses transcription of STAT3 [TRRUST; PMID 12551922]
MYC (Myc proto-oncogene protein) induces transcription of STAT3 [ARACNe-GTEx, ExTRI, KEGG, ReMap, DoRothEA confidence C; PMID 15994929]
PIAS3 (E3 SUMO-protein ligase PIAS3) induces transcription of STAT3 [TRRUST; PMID 16098628]
RELA (Transcription factor p65) induces transcription of STAT3 [ARACNe-GTEx, ReMap, TRRUST, DoRothEA confidence B; PMID 25040843]
SIN3A (Paired amphipathic helix protein Sin3a) represses transcription of STAT3 [GOA; PMID 22783022]
SPI1 (Transcription factor PU.1) induces transcription of STAT3 [PAZAR, TRRUST, DoRothEA confidence A; PMID 24429361]
TCF7L2 (Transcription factor 7-like 2) induces transcription of STAT3 [NTNU.Curated, Pavlidis2021, TFactS, TRRUST, DoRothEA confidence A; PMID 18602747]
TRPS1 (Zinc finger transcription factor Trps1) represses transcription of STAT3 [ExTRI, NTNU.Curated; PMID 17997399]
ZNF382 (Zinc finger protein 382) represses transcription of STAT3 [TRRUST, DoRothEA confidence D; PMID 20682794]
Transcription factors without a cited paper, each regulates transcription of STAT3: ATF1 [ReMap, RegNetwork, TRED, DoRothEA confidence B]; ATF3 [IntAct, ReMap, DoRothEA confidence B]
hsa-miR-124-3p targets the mRNA of STAT3 [miRTarBase, ncRDeathDB; PMID 23856509, 23940556, 24184980, 24211205, 24287565, 25531908, 25928665, 26109806, 26707908, 26993295, 27824145, 32236565, 32850781, 23928694]
hsa-miR-21 targets the mRNA of STAT3 [miRTarBase, miRecords, ncRDeathDB; PMID 20048743, 26549725, 21381024, 21085192, 25118289]
hsa-miR-106a targets the mRNA of STAT3 [miRTarBase; PMID 23399684, 23836497, 27325313, 36437465]
hsa-miR-17-5p targets the mRNA of STAT3 [miRTarBase; PMID 23059786, 25594054, 32095982, 32683798]
hsa-miR-106b targets the mRNA of STAT3 [miRTarBase; PMID 25307786, 26956882, 27325313]
hsa-miR-204-5p targets the mRNA of STAT3 [miRTarBase, ncRDeathDB; PMID 31938073, 32487559, 25006436]
hsa-miR-21* targets the mRNA of STAT3 [miRTarBase, ncRDeathDB; PMID 27895788, 21085192, 25118289]
hsa-miR-29b targets the mRNA of STAT3 [miRTarBase; PMID 26175849, 32653922, 36303071]
hsa-miR-125b targets the mRNA of STAT3 [miRTarBase; PMID 28108732, 32982449]
hsa-miR-20;hsa-miR-20a targets the mRNA of STAT3 [miRTarBase; PMID 23059786, 23836497]
hsa-miR-29b-2* targets the mRNA of STAT3 [miRTarBase; PMID 31561125, 33929970]
hsa-miR-337-3p targets the mRNA of STAT3 [miRTarBase; PMID 22723956, 33896365]
hsa-miR-340-5p targets the mRNA of STAT3 [miRTarBase; PMID 28413603, 32706318]
hsa-miR-4500 targets the mRNA of STAT3 [miRTarBase; PMID 31788846, 36246567]
hsa-miR-1181 targets the mRNA of STAT3 [miRTarBase; PMID 25444909]
hsa-miR-1234 targets the mRNA of STAT3 [miRTarBase; PMID 23841503]
hsa-miR-124-5p targets the mRNA of STAT3 [ncRDeathDB; PMID 23928694]
hsa-miR-125a targets the mRNA of STAT3 [miRTarBase; PMID 26389681]
hsa-miR-1301-3p targets the mRNA of STAT3 [miRTarBase; PMID 33984882]
hsa-miR-130a targets the mRNA of STAT3 [miRTarBase; PMID 33614244]
hsa-miR-130b* targets the mRNA of STAT3 [ncRDeathDB; PMID 24040078]
hsa-miR-130b-3p targets the mRNA of STAT3 [miRTarBase, ncRDeathDB; PMID 24040078]
hsa-miR-135b-5p targets the mRNA of STAT3 [miRTarBase; PMID 33990540]
hsa-miR-140-3p targets the mRNA of STAT3 [miRTarBase; PMID 33456538]
hsa-miR-143 targets the mRNA of STAT3 [miRTarBase; PMID 31441360]
hsa-miR-148a targets the mRNA of STAT3 [miRTarBase; PMID 28280370]
hsa-miR-181a-5p targets the mRNA of STAT3 [miRTarBase; PMID 24329418]
hsa-miR-199a* targets the mRNA of STAT3 [miRTarBase; PMID 32354746]
hsa-miR-19b-3p targets the mRNA of STAT3 [miRTarBase; PMID 33490119]
hsa-miR-200c-5p targets the mRNA of STAT3 [miRTarBase; PMID 37807322]
hsa-miR-204-3p targets the mRNA of STAT3 [ncRDeathDB; PMID 25006436]
hsa-miR-20b-5p targets the mRNA of STAT3 [miRTarBase; PMID 20232316]
hsa-miR-210-3p targets the mRNA of STAT3 [ncRDeathDB; PMID 25516558]
hsa-miR-210-5p targets the mRNA of STAT3 [ncRDeathDB; PMID 25516558]
hsa-miR-216a-3p targets the mRNA of STAT3 [ncRDeathDB; PMID 25220761]
hsa-miR-216a-5p targets the mRNA of STAT3 [ncRDeathDB; PMID 25220761]
hsa-miR-296 targets the mRNA of STAT3 [miRTarBase; PMID 33664565]
hsa-miR-296-3p targets the mRNA of STAT3 [miRTarBase; PMID 32326395]
hsa-miR-301b targets the mRNA of STAT3 [miRTarBase; PMID 32170715]
hsa-miR-30a-5p targets the mRNA of STAT3 [miRTarBase; PMID 38891028]
hsa-miR-30b* targets the mRNA of STAT3 [miRTarBase; PMID 33408780]
hsa-miR-323;hsa-miR-323-3p targets the mRNA of STAT3 [miRTarBase; PMID 37033189]
hsa-miR-4516 targets the mRNA of STAT3 [miRTarBase, ncRDeathDB; PMID 24610393]
hsa-miR-494-3p targets the mRNA of STAT3 [ncRDeathDB; PMID 22042971]
hsa-miR-494-5p targets the mRNA of STAT3 [ncRDeathDB; PMID 22042971]
hsa-miR-519a-3p targets the mRNA of STAT3 [miRTarBase; PMID 26970980]
hsa-miR-519d-3p targets the mRNA of STAT3 [miRTarBase; PMID 26238950]
hsa-miR-520a* targets the mRNA of STAT3 [ncRDeathDB; PMID 24870597]
hsa-miR-520c-3p targets the mRNA of STAT3 [miRTarBase; PMID 28112380]
hsa-miR-532-5p targets the mRNA of STAT3 [miRTarBase; PMID 33209030]
hsa-miR-544 targets the mRNA of STAT3 [miRTarBase; PMID 27186677]
hsa-miR-551b-3p targets the mRNA of STAT3 [miRTarBase; PMID 31875548]
hsa-miR-590 targets the mRNA of STAT3 [miRTarBase; PMID 31520555]
hsa-miR-634 targets the mRNA of STAT3 [miRTarBase; PMID 32077744]
hsa-miR-637 targets the mRNA of STAT3 [ncRDeathDB; PMID 21809363]
hsa-miR-874-3p targets the mRNA of STAT3 [miRTarBase; PMID 25596740]
10895852 inhibits STAT3 [SIGNOR; PMID 26260587]
Small molecules without a cited paper, each acts on STAT3: 71496458 [CancerDrugsDB]
Phosphorylation at Tyr45 by SRC [PhosphoSite]
Phosphorylation at Tyr68 by SRC [PhosphoSite]
Phosphorylation at Thr622 by STK3 [SIGNOR; PMID 35722967]
Phosphorylation at Tyr640 by TYK2 [PhosphoSite]
Acetylation at Lys685 by CREBBP [HPRD; PMID 15649887]; EP300 [HPRD; PMID 15649887]
Phosphorylation at Tyr704 by JAK2 [HPRD, KEA; PMID 10918587, 11294897, 11350938, 11940572, 12244095, 12576423, 12626508, 14551213, 17016520, 17389395, 19901323, 8626374]; SRC [HPRD, KEA; PMID 10918587, 11294897, 11350938, 11940572, 12244095, 12576423, 12626508, 14551213, 17016520, 17389395, 19901323, 8626374]; HCK [HPRD, KEA; PMID 10918587, 11294897, 11350938, 11940572, 12244095, 12576423, 12626508, 14551213, 17016520, 17389395, 19901323, 8626374]; FGFR3 [HPRD, KEA; PMID 10918587, 11294897, 11350938, 11940572, 12244095, 12576423, 12626508, 14551213, 17016520, 17389395, 19901323, 8626374]; JAK1 [HPRD, KEA; PMID 10918587, 11294897, 11350938, 11940572, 12244095, 12576423, 12626508, 14551213, 17016520, 17389395, 19901323, 8626374]; FGFR4 [HPRD, KEA; PMID 10918587, 11294897, 11350938, 11940572, 12244095, 12576423, 12626508, 14551213, 17016520, 17389395, 19901323, 8626374]
Dephosphorylation at Tyr705 by PTPN1 [DEPOD, SIGNOR; PMID 11970898, 15821101]; PTPN2 [SIGNOR; PMID 12138178, 15780598]; PTPRR [SIGNOR; PMID 17360477]; PTPN11 [SIGNOR; PMID 16611743]; PTPRO [SIGNOR; PMID 24708807]; PTPRK [SIGNOR; PMID 25612622]; PTPRM [SIGNOR; PMID 31900385]; PTPRT [DEPOD, SIGNOR; PMID 17360477]; PTPRG [SIGNOR; PMID 25624455]; PTPN4 [SIGNOR; PMID 31025789]; PTPN9 [SIGNOR; PMID 22394684]; PTPRD [DEPOD, SIGNOR; PMID 19478061]
Phosphorylation at Tyr705 by JAK2 [HPRD, KEA, NCI-PID, PhosphoSite, REACH, RLIMS-P, SIGNOR, Sparser, phosphoELM; PMID 10918587, 11294897, 11350938, 11940572, 12244095, 12576423, 12626508, 14551213, 16497976, 17016520, 17389395, 19901323, 8626374, 11429593, 11850821, 15592455, 8272872, 9083098, 9305919, 9566874, 9582023, 10207096, 12529382, 15322111, 18525315, 20798359, 21285325, 22000926, 22268811, 22293089, 22470194, 23084476, 23166634, 23326583, 23406316, 24501689, 25986861, 26188635, 26283544, 26664907, 27279256, 27783096, 28827891, 28884137, 28923114, 28978186, 29147463, 29290793, 29449694, 29464030, 29630659, 30404206, 31871498, 32030510, 32144852, 32731620, 32929154, 33140053, 33277798, 33361763, 33526787, 33795649, 34066153, 34072430, 34542605, 9575217]; SRC [BEL-Large-Corpus, HPRD, KEA, NCI-PID, PhosphoSite, REACH, RLIMS-P, SIGNOR, Sparser, phosphoELM; PMID 10918587, 11294897, 11350938, 11940572, 12244095, 12576423, 12626508, 14551213, 16497976, 17016520, 17389395, 19901323, 8626374, 11429593, 11850821, 15037656, 15592455, 8272872, 9083098, 9305919, 9566874, 9582023, 10815799, 11404481, 15212693, 15979846, 22303479, 23350355, 23825704, 23928694, 24743777, 24922077, 25185686, 27472461, 28415760, 28978186, 29036202, 29082496, 29568932, 30717267, 32325185, 9344858, 9484840]; JAK1 [HPRD, KEA, NCI-PID, PhosphoSite, REACH, RLIMS-P, SIGNOR, Sparser, phosphoELM; PMID 10918587, 11294897, 11350938, 11940572, 12244095, 12576423, 12626508, 14551213, 16497976, 17016520, 17389395, 19901323, 8626374, 11429593, 11850821, 15592455, 8272872, 9083098, 9305919, 9566874, 9582023, 17595657, 18691551, 19723038, 22268811, 22905257, 22939972, 23218517, 23406316, 24501689, 25185686, 26260587, 29464030, 30143645, 32707998, 32788655, 33277798]; HCK [HPRD, KEA, NCI-PID, PhosphoSite, SIGNOR, phosphoELM; PMID 10918587, 11294897, 11350938, 11940572, 12244095, 12576423, 12626508, 14551213, 16497976, 17016520, 17389395, 19901323, 8626374, 11429593, 11850821, 15592455, 8272872, 9083098, 9305919, 9566874, 9582023, 10815799, 11404481, 9344858, 9484840]; FGFR3 [HPRD, KEA, PhosphoSite, REACH, SIGNOR, phosphoELM; PMID 10918587, 11294897, 11350938, 11940572, 12244095, 12576423, 12626508, 14551213, 16497976, 17016520, 17389395, 19901323, 8626374, 11429593, 11850821, 15592455, 8272872, 9083098, 9305919, 9566874, 9582023, 29030113]; PKM [HPRD, PhosphoSite, REACH, RLIMS-P, SIGNOR, Sparser, phosphoELM; PMID 22306293, 22896695, 22901803, 23791887, 24115444, 24972138, 25661370, 26542452, 27080861, 28978186, 29127353, 29463470, 29468140, 31921178, 32121279, 32195169, 32545446, 32697823, 33013387, 33324209, 34858390]; FGFR4 [HPRD, KEA, PhosphoSite, SIGNOR, phosphoELM; PMID 10918587, 11294897, 11350938, 11940572, 12244095, 12576423, 12626508, 14551213, 16497976, 17016520, 17389395, 19901323, 8626374, 11429593, 11850821, 15592455, 8272872, 9083098, 9305919, 9566874, 9582023]; RET [BEL-Large-Corpus, HPRD, KEA, PhosphoSite, REACH, Sparser, phosphoELM; PMID 10918587, 11294897, 11350938, 11429593, 11850821, 11940572, 12244095, 12576423, 12626508, 14551213, 15592455, 8272872, 8626374, 9083098, 9305919, 9566874, 9582023, 12637586, 15212693, 25047660]; ALK [BEL-Large-Corpus, HPRD, KEA, PhosphoSite, phosphoELM; PMID 10918587, 11294897, 11350938, 11429593, 11850821, 11940572, 12244095, 12576423, 12626508, 14551213, 15592455, 8272872, 8626374, 9083098, 9305919, 9566874, 9582023, 15212693]; EPHA3 [HPRD, KEA, PhosphoSite, phosphoELM; PMID 10918587, 11294897, 11350938, 11940572, 12244095, 12576423, 12626508, 14551213, 16497976, 17016520, 17389395, 19901323, 8626374, 16186805]; FER [HPRD, PhosphoSite, REACH, SIGNOR, Sparser, dbPTM, phosphoELM; PMID 26247733, 33391524, 12763138, 15592455, 15951569, 16568091, 17389395, 18083107, 18234692, 19534553, 7701321]; PTK6 [HPRD, PhosphoSite, REACH, SIGNOR, Sparser, dbPTM, phosphoELM; PMID 26247733, 33391524, 12763138, 15592455, 15951569, 16568091, 17389395, 18083107, 18234692, 19534553, 7701321]; FYN [NCI-PID, PhosphoSite, REACH; PMID 10815799, 11404481, 27023048, 9344858, 9484840]; PTPN2 [NCI-PID, SIGNOR; PMID 12138178, 12359225, 15780598, 16431927]; MAP3K14 [REACH, SIGNOR, Sparser; PMID 17543278, 20685151]; MAPK3 [SIGNOR; PMID 14551213, 19723038]; NEK6 [PhosphoSite, REACH, SIGNOR; PMID 32487755, 20595392]; PTPRT [REACH, SIGNOR; PMID 17360477, 30208623]; NTRK1 [PhosphoSite, REACH, Sparser; PMID 20209132, 34066153]; PTPRR [SIGNOR; PMID 17360477]; FES [REACH, SIGNOR; PMID 15003822]; TNK2 [REACH, SIGNOR, Sparser; PMID 28739485]; EIF2AK2 [REACH, SIGNOR; PMID 25360179]; ABL1 [REACH, SIGNOR; PMID 23383209]; PTPN1 [SIGNOR; PMID 15821101]; PTPRG [SIGNOR; PMID 25624455]; PTPRD [SIGNOR; PMID 19478061]; MERTK [PhosphoSite]; FGFR1 [PhosphoSite]; AXL [PhosphoSite]
Phosphorylation at Thr714 by GSK3B [PhosphoSite]; GSK3A [PhosphoSite]
Phosphorylation at Ser726 by PRKCD [HPRD, KEA; PMID 10521505, 11350938, 12576423, 12763138, 14551213, 18491316, 18669648, 18691976, 19413330, 20058876, 20068231, 9343414, 9872331, 10446219, 11335711, 15465816]; MAPK3 [HPRD, KEA; PMID 10521505, 11350938, 12576423, 12763138, 14551213, 18491316, 18669648, 18691976, 19413330, 20058876, 20068231, 9343414, 9872331, 10446219, 11335711, 15465816]; MAPK8 [HPRD, KEA; PMID 10521505, 11350938, 12576423, 12763138, 14551213, 18491316, 18669648, 18691976, 19413330, 20058876, 20068231, 9343414, 9872331, 10446219, 11335711, 15465816]; RPS6KA5 [HPRD, KEA; PMID 10521505, 11350938, 12576423, 12763138, 14551213, 18491316, 18669648, 18691976, 19413330, 20058876, 20068231, 9343414, 9872331, 10446219, 11335711, 15465816]; MAPK1 [HPRD, KEA; PMID 10521505, 11350938, 12576423, 12763138, 14551213, 18491316, 18669648, 18691976, 19413330, 20058876, 20068231, 9343414, 9872331, 10446219, 11335711, 15465816]; IRAK1 [KEA; PMID 10446219, 10521505, 11335711, 11350938, 12576423, 12763138, 14551213, 15465816, 9343414, 9872331]; MAPKAPK2 [KEA; PMID 10446219, 10521505, 11335711, 11350938, 12576423, 12763138, 14551213, 15465816, 9343414, 9872331]
Dephosphorylation at Ser727 by PTPRO [SIGNOR; PMID 24708807]; PPP1CA [SIGNOR; PMID 19440292]
Phosphorylation at Ser727 by PRKCD [HPRD, KEA, NCI-PID, PhosphoSite, REACH, RLIMS-P, SIGNOR, Sparser, phosphoELM; PMID 10446219, 10521505, 11350938, 12576423, 12763138, 14551213, 18491316, 18669648, 18691976, 19413330, 20058876, 20068231, 9343414, 9872331, 11335711, 15465816, 12361954, 12754505, 12754506, 12754507, 15677447, 16418226, 16951338, 25280942, 27036017, 27458446, 30739581, 7537214, 7678052, 8140422, 8164674, 8272872, 8626374, 8662591, 9880505]; MTOR [NCI-PID, PhosphoSite, REACH, RLIMS-P, SIGNOR, Sparser; PMID 10660304, 12796477, 15522880, 16740698, 18691976, 19997066, 22408571, 23055980, 24423131, 25206479, 26241748, 26573296, 27126953, 27384580, 27521216, 29212252, 29228628, 29588647, 29661831, 30923750, 34543857]; CDK5 [KEA, PhosphoSite, REACH, RLIMS-P, SIGNOR, Sparser; PMID 12763138, 15096606, 16651438, 16879821, 19156541, 23941877, 25038288, 26198700, 27917404, 28114390, 28640256, 29662014, 31614664, 31910742, 32482054, 32670025, 33098871, 33396266, 34207842, 34814918]; MAPK3 [HPRD, KEA, NCI-PID, PhosphoSite, SIGNOR, Sparser, phosphoELM; PMID 10446219, 10521505, 11350938, 12576423, 12763138, 14551213, 18491316, 18669648, 18691976, 19413330, 20058876, 20068231, 9343414, 9872331, 11335711, 15465816, 11404481, 19723038, 32167126]; MAPK8 [HPRD, KEA, PhosphoSite, REACH, SIGNOR, Sparser, phosphoELM; PMID 10446219, 10521505, 11350938, 12576423, 12763138, 14551213, 18491316, 18669648, 18691976, 19413330, 20058876, 20068231, 9343414, 9872331, 11335711, 15465816, 21702955, 23255093]; RPS6KA5 [HPRD, KEA, PhosphoSite, REACH, SIGNOR, phosphoELM; PMID 10446219, 10521505, 11350938, 12576423, 12763138, 14551213, 18491316, 18669648, 18691976, 19413330, 20058876, 20068231, 9343414, 9872331, 11335711, 15465816, 23216800, 24705157]; MAPK1 [BEL-Large-Corpus, HPRD, KEA, NCI-PID, PhosphoSite, REACH, phosphoELM; PMID 10446219, 10521505, 11350938, 12576423, 12763138, 14551213, 18491316, 18669648, 18691976, 19413330, 20058876, 20068231, 9343414, 9872331, 11335711, 15465816, 11404481, 33809036]; MAPKAPK2 [KEA, REACH, Sparser; PMID 10446219, 10521505, 11335711, 11350938, 12576423, 12763138, 14551213, 15465816, 9343414, 9872331, 27458446, 29662014]; IRAK1 [HPRD, KEA, PhosphoSite, REACH, SIGNOR, Sparser, phosphoELM; PMID 10446219, 10521505, 11335711, 11350938, 12576423, 12763138, 14551213, 15465816, 9343414, 9872331, 19380824]; DYRK2 [KEA, dbPTM; PMID 12763138, 15465816, 16219639, 17875724, 18234692, 18599021, 18669648, 18691976, 19413330, 7701321]; PRKCE [HPRD, PhosphoSite, REACH, RLIMS-P, SIGNOR, Sparser, phosphoELM; PMID 16418226, 17583567, 19228372, 19567682, 20350291, 21406403, 21480396, 24703937, 27102301, 27679857]; MAPK14 [HPRD, KEA, NCI-PID, PhosphoSite, REACH, SIGNOR, phosphoELM; PMID 17570479, 10201984, 17502367, 18691976, 33809036]; MAP3K1 [REACH, RLIMS-P, SIGNOR; PMID 11278353, 17563747, 29605530]; EIF2AK2 [NCI-PID, REACH, SIGNOR; PMID 11404481, 25360179, 9343414]; CDK1 [KEA, REACH, RLIMS-P, Sparser; PMID 12763138, 16669628, 24743777]; DYRK1A [KEA, REACH; PMID 12763138, 31454149, 34804119]; MAPK9 [HPRD, PhosphoSite, SIGNOR, Sparser, phosphoELM; PMID 18691976, 21619876]; HIPK2 [KEA, REACH, Sparser; PMID 12763138, 17064687]; MAP3K14 [REACH, SIGNOR, Sparser; PMID 17543278]; DAPK3 [REACH, RLIMS-P, SIGNOR, Sparser; PMID 16219639]; NEK6 [PhosphoSite, SIGNOR; PMID 20595392]; NLK [SIGNOR; PMID 17563747]; PPP1CA [SIGNOR; PMID 19440292]; GSK3B [KEA, PhosphoSite; PMID 17570479]; PHYHIP [KEA; PMID 12763138]; DYRK1B [KEA; PMID 12763138]; GSK3A [PhosphoSite]; RPS6KA3 [HPRD, PhosphoSite, phosphoELM]
Binding partners, no direction known: BCKDK [InnateDB, Lit-BM-17; PMID 21988832]; BICD1 [InnateDB, Lit-BM-17; PMID 21988832]; BRCA1 [HPRD, SPIKE; PMID 11163768, 16713569]; CAPN1 [Adhesome, InnateDB, Lit-BM-17; PMID 21988832]; CORO1A [InnateDB, Lit-BM-17; PMID 21988832]; CPT1C [KEGG]; DAXX [HPRD, NetPath, SPIKE, Wang; PMID 16331268, 17145710]; ECH1 [InnateDB, Lit-BM-17; PMID 21988832]; FOS [NetPath, SPIKE, Wang; PMID 11356008]; GADD45GIP1 [HINT, IntAct, Lit-BM-17, SPIKE; PMID 18200042, 25416956]; GNL3 [InnateDB, Lit-BM-17; PMID 21988832]; GTF2I [HPRD, InnateDB; PMID 9584171]; HDAC1 [HINT, HPRD, InnateDB, NetPath, SPIKE, Wang; PMID 15653507, 22750444, 15870198, 16285960]; HES5 [Cui2007, HPRD, NetPath, SPIKE, Wang; PMID 15156153]; HNF1A [HPRD, NetPath, SPIKE, Wang; PMID 11134330]; IFNAR1 [HPRD, InnateDB, SPIKE, Wang; PMID 8626489, 16189514]; IL7R [HPRD, InnateDB, NetPath; PMID 7719938, 20167604]; INSR [Adhesome, InnateDB; PMID 16382134]; KHDRBS1 [HPRD, NetPath, SPIKE; PMID 11585385, 16713569]; KPNA1 [HPRD, SPIKE; PMID 16298512, 19084525]; LCT [KEGG]; MORC4 [InnateDB, Lit-BM-17; PMID 21988832]; MRPS31 [InnateDB, Lit-BM-17; PMID 21988832]; NDUFA13 [Cui2007, HINT, HPRD, Lit-BM-17, NetPath, SPIKE, Wang; PMID 12628925, 12867595, 16189514]; NFATC1 [KEGG]; NFKB1 [HPRD, Lit-BM-17, SPIKE; PMID 12057007, 25241761, 16713569]; NFKB2 [BioGRID, InnateDB; PMID 25771405, 16651533]; NMI [HPRD, SPIKE; PMID 9989503, 16189514, 17085014]; NR3C1 [BioGRID, HPRD, SPIKE; PMID 26508788, 9388192, 14522952, 16713569]; NR4A1 [InnateDB, Lit-BM-17; PMID 21988832]
Binding partners, no direction known: OGDHL [InnateDB, Lit-BM-17; PMID 21988832]; PIK3R2 [Lit-BM-17, NetPath; PMID 25814554, 15021914]; PIM2 [KEGG]; PLEC [Cui2007, Wang]; PLSCR1 [Cui2007, Wang]; PPARGC1B [KEGG]; PTMA [HPRD, InnateDB; PMID 15242774]; RPA2 [HINT, HPRD, Lit-BM-17, SPIKE; PMID 10875894, 16189514]; RPS9 [InnateDB, Lit-BM-17; PMID 21988832]; SETD2 [KEGG]; SP1 [BioGRID, HINT, IntAct, Lit-BM-17, NetPath; PMID 16931573, 21184768, 24396070, 17471507]; STAT3 [BioGRID, HINT, HPRD, IntAct, Lit-BM-17, NetPath, SPIKE; PMID 21325026, 14704793, 15223310, 15653507, 16007122, 17676033, 31170499, 31462771, 32807795, 7510216, 9373245, 9647732, 21988832, 25609649, 10446219, 10558875, 10602027, 10786674, 11134330, 11356008, 11585385, 11773079, 12040451, 12361954, 12559950, 12628925, 14963038, 15764709, 16285960, 16331268, 16931573, 17702747, 19049975, 19569236, 19876927, 9398404, 8662591]; STAT4 [HPRD, InnateDB, Wang; PMID 15522880]; STAT5A [HPRD, InnateDB, NetPath, SPIKE, Wang; PMID 9398404]; STAT5B [CancerCellMap, Cui2007, HPRD, InnateDB, NetPath, SPIKE, Wang; PMID 10558875, 9398404]; SULT2A1 [InnateDB, Lit-BM-17; PMID 21988832]; TIFA [KEGG]; TSHR [HPRD, NetPath, SPIKE; PMID 10809230, 16189514]; VEGFD [KEGG]; WASL [Cui2007, Wang]

Intercellular roles and location: intracellular, receptor
SIGNOR pathways: Acute Myeloid Leukemia; EBV infection; EGFR Signaling; IL6 Signaling; LIF in PDAC; Leptin Signaling; Macrophage polarization; Multiple sclerosis; Pancreatic ductal adenocarcinoma (PDA); Rhabdomyosarcoma; SARS-CoV CYTOKINE STORM; iCAF signaling in PDAC
NetPath pathways: Advanced glycation end-products (AGE/RAGE); Androgen receptor (AR); B cell receptor (BCR); Brain-derived neurotrophic factor (BDNF); Epidermal growth factor receptor (EGFR); Fibroblast growth factor-1 (FGF1); Gastrin; Ghrelin; Interleukin-1 (IL-1); Interleukin-11 (IL-11); Interleukin-2 (IL-2); Interleukin-3 (IL-3); Interleukin-4 (IL-4); Interleukin-5 (IL-5); Interleukin-6 (IL-6); Interleukin-7 (IL-7); Interleukin-9 (IL-9); Kit Receptor; Leptin; Notch; Oncostatin-M (OSM); Prolactin; Thymic stromal lymphopoietin (TSLP); Thyroid-stimulating hormone (TSH); Tumor necrosis factor (TNF) alpha
SignaLink pathways: JAK/STAT; Nuclear hormone receptor; T-cell receptor